Organism: Homo sapiens

Regulation collected from pathway and interaction resources:
CREB1 (Cyclic AMP-responsive element-binding protein 1) induces transcription of [this gene product] [HTRI, HTRIdb, DoRothEA confidence D; PMID 18599546]
NFKB1 complex represses transcription of [this gene product] [ExTRI, TRRUST; PMID 17451432]
NFKB1+NFKB2 complex represses transcription of [this gene product] [ExTRI, TRRUST; PMID 17451432]
NFKB1+REL complex represses transcription of [this gene product] [ExTRI, TRRUST; PMID 17451432]
NFKB1+RELA complex represses transcription of [this gene product] [ExTRI, TRRUST; PMID 17451432]
NFKB1+RELB complex represses transcription of [this gene product] [ExTRI, TRRUST; PMID 17451432]
NFKB2 complex represses transcription of [this gene product] [ExTRI, TRRUST; PMID 17451432]
NFKB2+REL complex represses transcription of [this gene product] [ExTRI, TRRUST; PMID 17451432]
NFKB2+RELA complex represses transcription of [this gene product] [ExTRI, TRRUST; PMID 17451432]
NFKB2+RELB complex represses transcription of [this gene product] [ExTRI, TRRUST; PMID 17451432]
RARA (Retinoic acid receptor alpha) induces transcription of [this gene product] [ExTRI, TRRUST, DoRothEA confidence D; PMID 17451432]
REL complex represses transcription of [this gene product] [ExTRI, TRRUST; PMID 17451432]
RELA complex represses transcription of [this gene product] [ExTRI, TRRUST; PMID 17451432]
RELA (Transcription factor p65) represses transcription of [this gene product] [ExTRI, TRRUST, DoRothEA confidence D; PMID 17451432]
RELA+RELB complex represses transcription of [this gene product] [ExTRI, TRRUST; PMID 17451432]
RELB complex represses transcription of [this gene product] [ExTRI, TRRUST; PMID 17451432]
REL+RELA complex represses transcription of [this gene product] [ExTRI, TRRUST; PMID 17451432]
REL+RELB complex represses transcription of [this gene product] [ExTRI, TRRUST; PMID 17451432]
RXRA (Retinoic acid receptor RXR-alpha) induces transcription of [this gene product] [TRRUST, DoRothEA confidence D; PMID 17451432]

Intercellular roles and location: ecm, extracellular, ligand, secreted

Target: GNRH2
Identifier: O43555
Protein name: Progonadoliberin-2